# succinate---CoA ligase (ADP-forming)
EC 6.2.1.5
Class: Ligases > Forming carbon-sulfur bonds > Acid-thiol ligases
Systematic name: succinate:CoA ligase (ADP-forming)
Also called: succinyl-CoA synthetase (ADP-forming); succinic thiokinase (ambiguous); succinate thiokinase (ambiguous); succinyl-CoA synthetase (ambiguous); succinyl coenzyme A synthetase (adenosine diphosphate-forming); succinyl coenzyme A synthetase (ambiguous); A-STK (adenin nucleotide-linked succinate thiokinase); STK (ambiguous); A-SCS

Reaction:
ATP + succinate + CoA = ADP + phosphate + succinyl-CoA

Reactions in KEGG:
ATP + Itaconate + CoA <=> ADP + Orthophosphate + Itaconyl-CoA (R02404)
ATP + Succinate + CoA <=> ADP + Orthophosphate + Succinyl-CoA (R00405)

Substrates:
ATP; succinate; CoA

Products:
ADP; phosphate; succinyl-CoA

Pathways:
Citrate cycle (TCA cycle) (map00020)
Propanoate metabolism (map00640)
C5-Branched dibasic acid metabolism (map00660)
Carbon fixation pathways in prokaryotes (map00720)
Metabolic pathways (map01100)
Biosynthesis of secondary metabolites (map01110)
Microbial metabolism in diverse environments (map01120)

Orthologs:
succinyl-CoA synthetase beta subunit (sucC, K01903): E. coli sucC
succinyl-CoA synthetase beta subunit (LSC2, K01900): human SUCLG2, SUCLA2; budding yeast LSC2; Arabidopsis AT2G20420
succinyl-CoA synthetase alpha subunit (sucD, K01902): E. coli sucD
succinyl-CoA synthetase alpha subunit (LSC1, K01899): human SUCLG1; budding yeast LSC1; Arabidopsis AT5G08300, AT5G23250

History:
EC 6.2.1.5 created 1961

References:
Hager LP. Succinyl CoA synthetase. In: Boyer PD, Lardy H, Myrback K (eds). The Enzymes. 2nd ed. Vol. 6. New York: Academic Press; 1962. p. 387-399.
KAUFMAN S. Studies on the mechanism of the reaction catalyzed by the phosphorylating enzyme. J Biol Chem 216:153-64 (1955) PMID:13252015
KAUFMAN S and ALIVISATOS SG. Purification and properties of the phosphorylating enzyme from spinach. J Biol Chem 216:141-52 (1955) PMID:13252014
